Curated chemical-gene interactions, Comparative Toxicogenomics Database
Organism: Rattus norvegicus

The compound results in increased expression of protein:
- Lep (PMID 15655531)

Compound: ragaglitazar (MeSH C432703)
